# References for The Pore-forming Short-chain Synthetic beta-Peptide (PSSP) Family (TC 1.D.267)

Koneru, J.K., D.D. Prakashchand, N. Dube, P. Ghosh, and J. Mondal. (2021). Spontaneous transmembrane pore formation by short-chain synthetic peptide. Biophys. J. 120: 4557-4574.